Regulon: tdcA regulon
Species: Escherichia coli str. K-12 substr. MG1655
Database: Abasy Atlas
Regulator gene: b3118, DNA-binding transcriptional activator TdcA

Activated targets (7):
- tdcE (b3114), 2-ketobutyrate formate-lyase/pyruvate formate-lyase 4, inactive: strong evidence
- tdcD (b3115), propionate kinase: strong evidence
- tdcG (b4471), L-serine deaminase III: strong evidence
- tdcF (b3113), predicted enamine/imine deaminase: strong evidence
- tdcA (b3118), TdcA DNA-binding transcriptional activator: strong evidence
- tdcC (b3116), serine / threonine:H+ symporter TdcC: strong evidence
- tdcB (b3117), TdcB: strong evidence
